Organism: Pelagibacter ubique (strain HTCC1062)

Sub-pathway: lipid IV(A) from (3R)-3-hydroxytetradecanoyl-[acyl-carrier-protein] and UDP-N-acetyl-alpha-D-glucosamine
Step 6 of 6: Tetraacyldisaccharide 4'-kinase, gene lpxK (SAR11_0149), UniProt Q4FPB7, EC 2.7.1.130
  a lipid A disaccharide + ATP = a lipid IVA + ADP + H(+) [RHEA:67840]
  Function: Transfers the gamma-phosphate of ATP to the 4'-position of a tetraacyldisaccharide 1-phosphate intermediate (termed DS-1-P) to form tetraacyldisaccharide 1,4'-bis-phosphate (lipid IVA).
  Evidence for the pathway: by sequence model

Pathway: lipid IV(A) biosynthesis (glycolipid biosynthesis) in Pelagibacter ubique (strain HTCC1062).
